NCER3, Neutral/alkaline non-lysosomal ceramidase (Arabidopsis thaliana)

Lipid-related gene in the LIPID MAPS Proteome Database (LMP010648). Gene ID 836015. UniProt F4KHQ8.

Synonyms: K19M22.22; K19M22_22
KEGG pathways: Metabolic pathways; Sphingolipid metabolism
Reactome pathways: Glycosphingolipid metabolism; Metabolism; Metabolism of lipids and lipoproteins; Sphingolipid metabolism
Domains: Neutral/alkaline nonlysosomal ceramidase